# SEPTIN2
Organism: Homo sapiens
Identifier: Q15019
Protein name: Septin-2

Regulation collected from pathway and interaction resources:
CSNK2A1 (Casein kinase II subunit alpha) inhibits SEPTIN2 [HPRD, PhosphoSite, SIGNOR, iPTMnet, phosphoELM; PMID 15150837, 16857012]
Signalling regulators without a cited paper, each inhibits SEPTIN2: CDC42, IQGAP1 [Wang]
AR (Androgen receptor) regulates transcription of SEPTIN2 [HTRIdb; PMID 20610535]
FOXP3 (Forkhead box protein P3) regulates transcription of SEPTIN2 [HTRIdb; PMID 20554955]
Phosphorylation at Ser218 by CSNK2A1 [HPRD, PhosphoSite, SIGNOR, phosphoELM; PMID 16857012]
Binding partners, no direction known: DAZAP2 [HPRD, SPIKE; PMID 16189514, 16713569]; SEPTIN11 [HINT, IntAct, SPIKE; PMID 17353931, 32910969, 33961781, 35271311, 17145710]; SEPTIN12 [HINT, IntAct; PMID 25588830, 33961781]; SEPTIN2 [DIP, HINT; PMID 17637674]; SEPTIN5 [DIP, HINT, HPRD, HuRI, IntAct, Lit-BM-17; PMID 18330356, 33961781, 35271311, 10321247, 24722188, 25416956, 32296183, 32814053]; SEPTIN6 [BioGRID, HINT, HPRD, InnateDB, IntAct, SPIKE; PMID 17803907, 17229681, 17637674, 24633326, 32910969, 33961781, 34116125, 35271311, 12446710, 16189514, 25416956, 31515488]; SEPTIN7 [HINT, SPIKE; PMID 17637674, 24633326, 33961781, 35271311, 17353931]; SEPTIN8 [HINT, IntAct, SPIKE; PMID 17353931, 32910969, 33961781, 35271311, 17145710]; SEPTIN9 [HINT, HPRD, IntAct, SPIKE; PMID 19145258, 33961781, 35271311, 12388755, 16189514]

Intercellular roles and location: intracellular, receptor
NetPath pathways: Thymic stromal lymphopoietin (TSLP)